Reaction: 2,5-diamino-6-hydroxy-4-(5-phosphoribosylamino)-pyrimidine = 5-Amino-6--5-phosphoribosylaminouracil + NH4(+)
Not balanced or not checked.
Compounds:
- 2,5-diamino-6-hydroxy-4-(5-phosphoribosylamino)-pyrimidine (MNXM1103734; chebi:58614), C9H14N5O8P, charge -2, SMILES NC1=NC(O)=C(N)C(N[C@@H]2O[C@H](COP(=O)([O-])[O-])[C@@H](O)[C@H]2O)=N1
- 5-Amino-6--5-phosphoribosylaminouracil (MNXM1368395; seedM:cpd00931), C9H13N4O9P, charge -2, SMILES NC1C(=O)NC(=O)N=C1N[C@@H]1O[C@H](COP(=O)([O-])[O-])[C@@H](O)[C@H]1O
- NH4(+) (MNXM729302; chebi:28938), H4N, charge 1, SMILES [H][N+]([H])([H])[H]

The same reaction in each source database:
- ModelSEED: 2,5-Diamino-6-(5'-phosphoribosylamino)-4-pyrimidineone = NH3 + 5-Amino-6--5-phosphoribosylaminouracil

Names: RIBOFLAVINSYNDEAM-RXN; reac_617

Source identifiers: ModelSEED rxn30764
MetaNetX MNXR179394
